# HrcA regulon

Organism: Thermoanaerobacter italicus Ab9
Source: RegPrecise 3
Regulator type: Transcription factor
Size: 6 genes in 2 operons
Method: comparative genomics reconstruction; positions are relative to the first gene's start codon

Regulated operons:
Operon hrcA-grpE-dnaK-dnaJ
  Site: TTAGCACTCAACTTGATTGAGTGCTAA at -47 (score 7.7)
  hrcA (Thit_0892): Heat shock response transcriptional regulator HrcA, HrcA family
  grpE (Thit_0893): Heat shock protein GrpE
  dnaK (Thit_0894): Chaperone protein DnaK
  dnaJ (Thit_0895): Chaperone protein DnaJ
Operon groS-groL
  Site: TTAGCACTCACATAAGTTGAGTGCTAA at -53 (score 7.8)
  groS (Thit_0563): Heat shock protein 60 family co-chaperone GroES
  groL (Thit_0564): Heat shock protein 60 family chaperone GroEL

Biological process: Heat shock response
Effector: Heat shock
Regulator family: HrcA
Regulator locus tag: Thit_0892
Regulog: HrcA - Thermoanaerobacterales
